3-phosphoshikimate 1-carboxyvinyltransferase (gene AROA, UniProt Q0BQH9, HMDBP12944); also called 5-enolpyruvylshikimate-3-phosphate synthase, EPSP synthase, EPSPS

Organism: Granulibacter bethesdensis CGDNIH1
EC: 2.5.1.19
Specific function: Catalyzes the transfer of the enolpyruvyl moiety of phosphoenolpyruvate (PEP) to the 5-hydroxyl of shikimate-3-phosphate (S3P) to produce enolpyruvyl shikimate-3-phosphate and inorganic phosphate.
Domains: EPSP_synthase (PF00275)

Pathways
Biosynthesis of amino acids (map01230); Biosynthesis of secondary metabolites (map01110); chorismate biosynthesis; Phenylalanine, tyrosine and tryptophan biosynthesis (map00400)

Associated metabolites
D-Erythrose; Shikimate-3-phosphate

Gene Ontology
Biological process: cellular amino acid biosynthetic process; aromatic amino acid family biosynthetic process; chorismate biosynthetic process
Cellular component: cytoplasm
Molecular function: 3-phosphoshikimate 1-carboxyvinyltransferase activity

References
PMID 17827295